Pathway figure: Work model
Paper: E2F1 and E2F7 regulate gastric cancer cell proliferation, respectively, through transcriptional activation and transcriptional repression of MYBL2. Tianyi Wu, et al. J Biol Chem. 2025 Jan;301(1). PMC11731210, F10
Automatic matches of the figure's words to Homo sapiens gene names (unchecked): E2F1, MYBL2, GC, E2F7

Caption: Work model. E2F1 and E2F7 promote or inhibit cell proliferation in GC cells through direct transcriptional activation or repression of MYBL2 via PI3K/AKT signaling pathway, and form a negative feedback regulation in which E2F1 up-regulates E2F7 and E2F7 down-regulates E2F1. The nuclear protein levels of E2F7 determine the extent of its transcriptional repression and its impact on cell proliferation
